Pathway: NAD(+) biosynthesis
Organism: Photorhabdus laumondii subsp. laumondii (strain DSM 15139 / CIP 105565 / TT01) (Photorhabdus luminescens subsp. laumondii)

Class: Cofactor biosynthesis

Sub-pathway: nicotinate D-ribonucleotide from nicotinate
Step 1 of 1: Nicotinate phosphoribosyltransferase, gene pncB (plu1754), UniProt Q7N621, EC 6.3.4.21
  5-phospho-alpha-D-ribose 1-diphosphate + nicotinate + ATP + H2O = nicotinate beta-D-ribonucleotide + ADP + phosphate + diphosphate [RHEA:36163]
  Function: Catalyzes the synthesis of beta-nicotinate D-ribonucleotide from nicotinate and 5-phospho-D-ribose 1-phosphate at the expense of ATP.
  Evidence for the pathway: by sequence model

Sub-pathway: quinolinate from iminoaspartate
Step 1 of 1: Quinolinate synthase, gene nadA (plu1468), UniProt Q7N6S3, EC 2.5.1.72
  iminosuccinate + dihydroxyacetone phosphate => quinolinate + phosphate + 2 H2O + H(+) [RHEA:25888]
  Cofactors: [4Fe-4S] cluster
  Location: Cytoplasm
  Evidence for the pathway: by sequence model
